# acetylornithine deacetylase (Acetylornithine deacetylase, At4g17830, UniProt Q9C5C4)

Organism: Arabidopsis thaliana
EC: 3.5.1.16
Copies in the complex: 2

## Reactions catalysed
N-Acetylornithine + Water => Ornithine + Acetic acid